MNXR202382: reaction in the MetaNetX namespace

Reaction: glutarate [side 1] + kynurenate [side 2] = glutarate [side 2] + kynurenate [side 1]
Mass and charge balanced. Transport between compartments.
Compounds:
- glutarate (MNXM1021; chebi:30921), C5H6O4, charge -2, SMILES O=C([O-])CCCC(=O)[O-]
- kynurenate (MNXM1113; chebi:58454), C10H6NO3, charge -1, SMILES O=C([O-])C1=NC2=C(C=CC=C2)C(O)=C1

The same reaction in each source database:
- Rhea 75999: kynurenate(out) + glutarate(in) = kynurenate(in) + glutarate(out)
